Caption: Examples of G protein- and β-arrestin-mediated downstream signaling pathways on GPCRs. Upon agonist binding to GPCRs, both G proteins (Gα12, Gαq/11, Gαi/o, Gαs, Gβ and Gγ subunits) and β-arrestin are activated to mediate a variety of distinct downstream signaling pathways. Stimulation of Gβ subunit can activate PI3Kγ and Gγ subunit can activate PKD. Gα12 can activate Rho kinase signaling pathways and Gαq can induce the mobilization of calcium from intracellular stores through activation of PLC/IP3. Gαosignaling activates MEK/ERK pathway to mediate cell cycle progression. Gαs proteins promote AC-induced PKA activation. Phosphorylation of GPCRs by GRK results in the recruitment of β-arrestin, which in turn desensitizes G protein signaling, mediates receptor trafficking to endosomes, and activates β-arrestin-dependent signaling.
Paper: Biased G Protein-Coupled Receptor Signaling: New Player in Modulating Physiology and Pathology. Zuzana Bologna, et al. Biomol Ther (Seoul). 2017 Jan;25(1):12-25. PMC5207460, Fig. 1
Pathway figure: Examples of G protein- and Beta-arrestin-mediated downstream signaling pathways on GPCRs
